Organism: Aspergillus parasiticus (strain ATCC 56775 / NRRL 5862 / SRRC 143 / SU-1)

Member: Versicolorin B synthase, gene aflK, UniProt Q12062, EC 4.2.1.143, 4.2.1.142
  (2S-3S)-versiconal hemiacetal = versicolorin B + H2O [RHEA:33859] PMID:14602595, PMID:15932995, PMID:1731640, PMID:8784203
  (S)-5'-oxoaverantin + H(+) = (1'S,5'S)-averufin + H2O [RHEA:35671] PMID:14602595, PMID:15932995, PMID:1731640, PMID:8784203
  Cofactors: FAD
  Location: Cytoplasm, cytosol
  Function: Dual cyclase; part of the gene cluster that mediates the biosynthesis of aflatoxins, a group of polyketide-derived furanocoumarins, and part of the most toxic and carcinogenic compounds among the known mycotoxins (PubMed:14602595, PubMed:15006741, PubMed:15094053, PubMed:15932995, PubMed:1731640, PubMed:8368837, PubMed:8662689, PubMed:8784203). The four major aflatoxins produced by A.parasiticus are aflatoxin B1 (AFB1), aflatoxin B2 (AFB2), aflatoxin G1 (AFG1) and aflatoxin G2 (AFG2) (PubMed:15006741). Aflk plays a dual role within the aflatoxin pathway, as a 5'-oxoaverantin cyclase that mediates conversion of 5'-oxoaverantin (OAVN) to averufin (AVF), as well as a versicolorin B synthase that converts versiconal (VAL) to versicolorin B (VERB) by closing the bisfuran ring of aflatoxin which is required for DNA-binding, thus giving to aflatoxin its activity as a mutagen (PubMed:14602595, PubMed:15006741, PubMed:15932995, PubMed:1731640, PubMed:8368837, PubMed:8662689, PubMed:8784203). The biosynthesis of aflatoxins begins with the norsolorinic acid synthase aflC that combines a hexanoyl starter unit produced by the fatty acid synthase aflA/aflB and 7 malonyl-CoA extender units to synthesize the precursor NOR. The second step is the conversion of NOR to averantin and requires the norsolorinic acid ketoreductase aflD, which catalyzes the dehydration of norsolorinic acid to form (1'S)-averantin. The norsolorinic acid reductases aflE and aflF may also play a role in the conversion of NOR to AVN. The cytochrome P450 monooxygenase aflG then catalyzes the hydroxylation of AVN to 5'hydroxyaverantin (HAVN). The next step is performed by the 5'-hydroxyaverantin dehydrogenase aflH that transforms HAVN to 5'-oxoaverantin (OAVN) which is further converted to averufin (AVF) by aflK that plays a dual role in the pathway, as a 5'-oxoaverantin cyclase that mediates conversion of 5'-oxoaverantin, as well as a versicolorin B synthase in a later step in the pathway. The averufin oxidase aflI catalyzes the conversion of AVF to versiconal hemiacetal acetate (VHA). VHA is then the substrate for the versiconal hemiacetal acetate esterase aflJ to yield versiconal (VAL). Versicolorin B synthase aflK then converts VAL to versicolorin B (VERB) by closing the bisfuran ring of aflatoxin which is required for DNA-binding, thus giving to aflatoxin its activity as a mutagen. Then, the activity of the versicolorin B desaturase aflL leads to versicolorin A (VERA). A branch point starts from VERB since it can also be converted to dihydrodemethylsterigmatocystin (DMDHST), probably also by aflL, VERA being a precursor for aflatoxins B1 and G1, and DMDHST for aflatoxins B2 and G2. Next, the versicolorin reductase aflM and the cytochrome P450 monooxygenase aflN are involved in conversion of VERA to demethylsterigmatocystin (DMST). AflX and aflY seem also involved in this step, through probable aflX-mediated epoxide ring-opening step following versicolorin A oxidation and aflY-mediated Baeyer-Villiger oxidation required for the formation of the xanthone ring. The methyltransferase aflO then leads to the modification of DMST to sterigmatocystin (ST), and of DMDHST to dihydrosterigmatocystin (DHST). Both ST and DHST are then substrates of the O-methyltransferase aflP to yield O-methylsterigmatocystin (OMST) and dihydro-O-methylsterigmatocystin (DHOMST), respectively. Finally OMST is converted to aflatoxins B1 and G1, and DHOMST to aflatoxins B2 and G2, via the action of several enzymes including O-methylsterigmatocystin oxidoreductase aflQ, the cytochrome P450 monooxygenase aflU, but also the NADH-dependent flavin oxidoreductase nadA which is specifically required for the synthesis of AFG1 (PubMed:15006741).
  Evidence for the pathway: experimental (PMID:15094053, PMID:15006741)
Member: Versicolorin B desaturase, gene aflL, UniProt Q9UW95, EC 1.14.19.n5
  versicolorin B + NADPH + O2 + H(+) => versicolorin A + NADP(+) + 2 H2O [RHEA:35743] PMID:8368837
  Cofactors: heme
  Location: Membrane; Single-pass membrane protein
  Evidence for the pathway: experimental (PMID:15094053, PMID:8368837, PMID:15006741)
Member: Versicolorin reductase 1, gene aflM, UniProt P50161, EC 1.3.1.-
  (4S,8R)-2,13,16,20-tetrahydroxy-7,9-dioxapentacyclo[10.8.0.0(3,10).0(4,8).0(14,19)]icosa-1(12),2,5,10,13,16,19-heptaen-18-one + NADPH + H(+) => (4S,8R,16R)-2,13,16,20-tetrahydroxy-7,9-dioxapentacyclo[10.8.0.0(3,10).0(4,8).0(14,19)]icosa-1(12),2,5,10,13,19-hexaen-18-one + NADP(+) [RHEA:64296] PMID:26266881
  Location: Cytoplasm, cytosol
  Function: Cytochrome P450 monooxygenase; part of the gene cluster that mediates the biosynthesis of aflatoxins, a group of polyketide-derived furanocoumarins, and part of the most toxic and carcinogenic compounds among the known mycotoxins (PubMed:1339261, PubMed:15006741, PubMed:15094053, PubMed:26266881). The four major aflatoxins produced by A.parasiticus are aflatoxin B1 (AFB1), aflatoxin B2 (AFB2), aflatoxin G1 (AFG1) and aflatoxin G2 (AFG2) (PubMed:15006741). Within the aflatoxin pathway, with the cytochrome P450 monooxygenase aflN, the versicolorin reductase aflM, is involved in conversion of VERA to demethylsterigmatocystin (DMST) (PubMed:1339261, PubMed:15006741, PubMed:26266881). The biosynthesis of aflatoxins begins with the norsolorinic acid synthase aflC that combines a hexanoyl starter unit produced by the fatty acid synthase aflA/aflB and 7 malonyl-CoA extender units to synthesize the precursor NOR. The second step is the conversion of NOR to averantin and requires the norsolorinic acid ketoreductase aflD, which catalyzes the dehydration of norsolorinic acid to form (1'S)-averantin. The norsolorinic acid reductases aflE and aflF may also play a role in the conversion of NOR to AVN. The cytochrome P450 monooxygenase aflG then catalyzes the hydroxylation of AVN to 5'hydroxyaverantin (HAVN). The next step is performed by the 5'-hydroxyaverantin dehydrogenase aflH that transforms HAVN to 5'-oxoaverantin (OAVN) which is further converted to averufin (AVF) by aflK that plays a dual role in the pathway, as a 5'-oxoaverantin cyclase that mediates conversion of 5'-oxoaverantin, as well as a versicolorin B synthase in a later step in the pathway. The averufin oxidase aflI catalyzes the conversion of AVF to versiconal hemiacetal acetate (VHA). VHA is then the substrate for the versiconal hemiacetal acetate esterase aflJ to yield versiconal (VAL). Versicolorin B synthase aflK then converts VAL to versicolorin B (VERB) by closing the bisfuran ring of aflatoxin which is required for DNA-binding, thus giving to aflatoxin its activity as a mutagen. Then, the activity of the versicolorin B desaturase aflL leads to versicolorin A (VERA). A branch point starts from VERB since it can also be converted to dihydrodemethylsterigmatocystin (DMDHST), probably also by aflL, VERA being a precursor for aflatoxins B1 and G1, and DMDHST for aflatoxins B2 and G2. Next, the versicolorin reductase aflM and the cytochrome P450 monooxygenase aflN are involved in conversion of VERA to demethylsterigmatocystin (DMST). AflX and aflY seem also involved in this step, through probable aflX-mediated epoxide ring-opening step following versicolorin A oxidation and aflY-mediated Baeyer-Villiger oxidation required for the formation of the xanthone ring. The methyltransferase aflO then leads to the modification of DMST to sterigmatocystin (ST), and of DMDHST to dihydrosterigmatocystin (DHST). Both ST and DHST are then substrates of the O-methyltransferase aflP to yield O-methylsterigmatocystin (OMST) and dihydro-O-methylsterigmatocystin (DHOMST), respectively. Finally OMST is converted to aflatoxins B1 and G1, and DHOMST to aflatoxins B2 and G2, via the action of several enzymes including O-methylsterigmatocystin oxidoreductase aflQ, the cytochrome P450 monooxygenase aflU, but also the NADH-dependent flavin oxidoreductase nadA which is specifically required for the synthesis of AFG1 (PubMed:15006741).
  Evidence for the pathway: experimental (PMID:15094053, PMID:15006741)
Member: Cytochrome P450 monooxygenase aflN, gene aflN, UniProt Q6UEG2, EC 1.14.-.-
  Cofactors: heme
  Function: Cytochrome P450 monooxygenase; part of the gene cluster that mediates the biosynthesis of aflatoxins, a group of polyketide-derived furanocoumarins, and part of the most toxic and carcinogenic compounds among the known mycotoxins (PubMed:1339261, PubMed:15006741, PubMed:15094053, PubMed:15771506). The four major aflatoxins produced by A.parasiticus are aflatoxin B1 (AFB1), aflatoxin B2 (AFB2), aflatoxin G1 (AFG1) and aflatoxin G2 (AFG2) (PubMed:15006741). Within the aflatoxin pathway, with the versicolorin reductase aflM, the cytochrome P450 monooxygenase aflN is involved in conversion of VERA to demethylsterigmatocystin (DMST) (PubMed:1339261, PubMed:15006741, PubMed:15771506). The biosynthesis of aflatoxins begins with the norsolorinic acid synthase aflC that combines a hexanoyl starter unit produced by the fatty acid synthase aflA/aflB and 7 malonyl-CoA extender units to synthesize the precursor NOR. The second step is the conversion of NOR to averantin and requires the norsolorinic acid ketoreductase aflD, which catalyzes the dehydration of norsolorinic acid to form (1'S)-averantin. The norsolorinic acid reductases aflE and aflF may also play a role in the conversion of NOR to AVN. The cytochrome P450 monooxygenase aflG then catalyzes the hydroxylation of AVN to 5'hydroxyaverantin (HAVN). The next step is performed by the 5'-hydroxyaverantin dehydrogenase aflH that transforms HAVN to 5'-oxoaverantin (OAVN) which is further converted to averufin (AVF) by aflK that plays a dual role in the pathway, as a 5'-oxoaverantin cyclase that mediates conversion of 5'-oxoaverantin, as well as a versicolorin B synthase in a later step in the pathway. The averufin oxidase aflI catalyzes the conversion of AVF to versiconal hemiacetal acetate (VHA). VHA is then the substrate for the versiconal hemiacetal acetate esterase aflJ to yield versiconal (VAL). Versicolorin B synthase aflK then converts VAL to versicolorin B (VERB) by closing the bisfuran ring of aflatoxin which is required for DNA-binding, thus giving to aflatoxin its activity as a mutagen. Then, the activity of the versicolorin B desaturase aflL leads to versicolorin A (VERA). A branch point starts from VERB since it can also be converted to dihydrodemethylsterigmatocystin (DMDHST), probably also by aflL, VERA being a precursor for aflatoxins B1 and G1, and DMDHST for aflatoxins B2 and G2. Next, the versicolorin reductase aflM and the cytochrome P450 monooxygenase aflN are involved in conversion of VERA to demethylsterigmatocystin (DMST). AflX and aflY seem also involved in this step, through probable aflX-mediated epoxide ring-opening step following versicolorin A oxidation and aflY-mediated Baeyer-Villiger oxidation required for the formation of the xanthone ring. The methyltransferase aflO then leads to the modification of DMST to sterigmatocystin (ST), and of DMDHST to dihydrosterigmatocystin (DHST). Both ST and DHST are then substrates of the O-methyltransferase aflP to yield O-methylsterigmatocystin (OMST) and dihydro-O-methylsterigmatocystin (DHOMST), respectively. Finally OMST is converted to aflatoxins B1 and G1, and DHOMST to aflatoxins B2 and G2, via the action of several enzymes including O-methylsterigmatocystin oxidoreductase aflQ, the cytochrome P450 monooxygenase aflU, but also the NADH-dependent flavin oxidoreductase nadA which is specifically required for the synthesis of AFG1 (PubMed:15006741).
  Evidence for the pathway: experimental (PMID:15094053, PMID:15006741)
Member: Demethylsterigmatocystin 6-O-methyltransferase, gene aflO, UniProt Q9UQY0, EC 2.1.1.109
  6-demethylsterigmatocystin + S-adenosyl-L-methionine => sterigmatocystin + S-adenosyl-L-homocysteine + H(+) [RHEA:11504] PMID:10543813
  Evidence for the pathway: experimental (PMID:10543813, PMID:15006741)
Member: Sterigmatocystin 8-O-methyltransferase, gene aflP, UniProt Q12120, EC 2.1.1.110
  sterigmatocystin + S-adenosyl-L-methionine => 8-O-methylsterigmatocystin + S-adenosyl-L-homocysteine + H(+) [RHEA:15561] PMID:8434913
  dihydrosterigmatocystin + S-adenosyl-L-methionine => 8-O-methyldihydrosterigmatocystin + S-adenosyl-L-homocysteine + H(+) [RHEA:35767] PMID:8434913
  Location: Cytoplasm. Vacuole
  Evidence for the pathway: curator inference (PMID:15006741)
Member: O-methylsterigmatocystin oxidoreductase, gene aflQ, UniProt O13345, EC 1.14.14.117
  8-O-methylsterigmatocystin + 2 reduced [NADPH--hemoprotein reductase] + 2 O2 => aflatoxin B1 + methanol + 2 oxidized [NADPH--hemoprotein reductase] + CO2 + H2O + 2 H(+) [RHEA:35759] PMID:11996570
  8-O-methyldihydrosterigmatocystin + 2 reduced [NADPH--hemoprotein reductase] + 2 O2 => aflatoxin B2 + methanol + 2 oxidized [NADPH--hemoprotein reductase] + CO2 + H2O + 2 H(+) [RHEA:35763] PMID:11996570
  Cofactors: heme
  Evidence for the pathway: curator inference (PMID:15006741)
Member: Cytochrome P450 monooxygenase aflU, gene aflU, UniProt Q6UEH4, EC 1.-.-.-
  Cofactors: heme
  Location: Membrane; Single-pass membrane protein
  Function: Cytochrome P450 monooxygenase; part of the gene cluster that mediates the biosynthesis of aflatoxins, a group of polyketide-derived furanocoumarins, and part of the most toxic and carcinogenic compounds among the known mycotoxins (PubMed:11996570, PubMed:15006741, PubMed:15094053, PubMed:15528514). The four major aflatoxins produced by A.parasiticus are aflatoxin B1 (AFB1), aflatoxin B2 (AFB2), aflatoxin G1 (AFG1) and aflatoxin G2 (AFG2) (PubMed:15006741). Within the aflatoxin pathway, the cytochrome P450 monooxygenase aflU is involved in the last steps in which OMST is converted to aflatoxins B1 and G1, and DHOMST to aflatoxins B2 and G2 (PubMed:11996570, PubMed:15006741, PubMed:15528514). The biosynthesis of aflatoxins begins with the norsolorinic acid synthase aflC that combines a hexanoyl starter unit produced by the fatty acid synthase aflA/aflB and 7 malonyl-CoA extender units to synthesize the precursor NOR. The second step is the conversion of NOR to averantin and requires the norsolorinic acid ketoreductase aflD, which catalyzes the dehydration of norsolorinic acid to form (1'S)-averantin. The norsolorinic acid reductases aflE and aflF may also play a role in the conversion of NOR to AVN. The cytochrome P450 monooxygenase aflG then catalyzes the hydroxylation of AVN to 5'hydroxyaverantin (HAVN). The next step is performed by the 5'-hydroxyaverantin dehydrogenase aflH that transforms HAVN to 5'-oxoaverantin (OAVN) which is further converted to averufin (AVF) by aflK that plays a dual role in the pathway, as a 5'-oxoaverantin cyclase that mediates conversion of 5'-oxoaverantin, as well as a versicolorin B synthase in a later step in the pathway. The averufin oxidase aflI catalyzes the conversion of AVF to versiconal hemiacetal acetate (VHA). VHA is then the substrate for the versiconal hemiacetal acetate esterase aflJ to yield versiconal (VAL). Versicolorin B synthase aflK then converts VAL to versicolorin B (VERB) by closing the bisfuran ring of aflatoxin which is required for DNA-binding, thus giving to aflatoxin its activity as a mutagen. Then, the activity of the versicolorin B desaturase aflL leads to versicolorin A (VERA). A branch point starts from VERB since it can also be converted to dihydrodemethylsterigmatocystin (DMDHST), probably also by aflL, VERA being a precursor for aflatoxins B1 and G1, and DMDHST for aflatoxins B2 and G2. Next, the versicolorin reductase aflM and the cytochrome P450 monooxygenase aflN are involved in conversion of VERA to demethylsterigmatocystin (DMST). AflX and aflY seem also involved in this step, through probable aflX-mediated epoxide ring-opening step following versicolorin A oxidation and aflY-mediated Baeyer-Villiger oxidation required for the formation of the xanthone ring. The methyltransferase aflO then leads to the modification of DMST to sterigmatocystin (ST), and of DMDHST to dihydrosterigmatocystin (DHST). Both ST and DHST are then substrates of the O-methyltransferase aflP to yield O-methylsterigmatocystin (OMST) and dihydro-O-methylsterigmatocystin (DHOMST), respectively. Finally OMST is converted to aflatoxins B1 and G1, and DHOMST to aflatoxins B2 and G2, via the action of several enzymes including O-methylsterigmatocystin oxidoreductase aflQ, the cytochrome P450 monooxygenase aflU, but also the NADH-dependent flavin oxidoreductase nadA which is specifically required for the synthesis of AFG1 (PubMed:15006741).
  Evidence for the pathway: curator inference (PMID:15006741, PMID:15094053)
Member: Cytochrome P450 monooxygenase aflV, gene aflV, UniProt Q6UEF4, EC 1.-.-.-
  Cofactors: heme
  Location: Membrane; Single-pass membrane protein
  Function: Cytochrome P450 monooxygenase; part of the gene cluster that mediates the biosynthesis of aflatoxins, a group of polyketide-derived furanocoumarins, and part of the most toxic and carcinogenic compounds among the known mycotoxins (PubMed:15006741, PubMed:15094053). The four major aflatoxins produced by A.parasiticus are aflatoxin B1 (AFB1), aflatoxin B2 (AFB2), aflatoxin G1 (AFG1) and aflatoxin G2 (AFG2) (PubMed:15006741). The role of the cytochrome P450 monooxygenase aflV in aflatoxin biosynthesis has still to be characterized (PubMed:15006741). The biosynthesis of aflatoxins begins with the norsolorinic acid synthase aflC that combines a hexanoyl starter unit produced by the fatty acid synthase aflA/aflB and 7 malonyl-CoA extender units to synthesize the precursor NOR. The second step is the conversion of NOR to averantin and requires the norsolorinic acid ketoreductase aflD, which catalyzes the dehydration of norsolorinic acid to form (1'S)-averantin. The norsolorinic acid reductases aflE and aflF may also play a role in the conversion of NOR to AVN. The cytochrome P450 monooxygenase aflG then catalyzes the hydroxylation of AVN to 5'hydroxyaverantin (HAVN). The next step is performed by the 5'-hydroxyaverantin dehydrogenase aflH that transforms HAVN to 5'-oxoaverantin (OAVN) which is further converted to averufin (AVF) by aflK that plays a dual role in the pathway, as a 5'-oxoaverantin cyclase that mediates conversion of 5'-oxoaverantin, as well as a versicolorin B synthase in a later step in the pathway. The averufin oxidase aflI catalyzes the conversion of AVF to versiconal hemiacetal acetate (VHA). VHA is then the substrate for the versiconal hemiacetal acetate esterase aflJ to yield versiconal (VAL). Versicolorin B synthase aflK then converts VAL to versicolorin B (VERB) by closing the bisfuran ring of aflatoxin which is required for DNA-binding, thus giving to aflatoxin its activity as a mutagen. Then, the activity of the versicolorin B desaturase aflL leads to versicolorin A (VERA). A branch point starts from VERB since it can also be converted to dihydrodemethylsterigmatocystin (DMDHST), probably also by aflL, VERA being a precursor for aflatoxins B1 and G1, and DMDHST for aflatoxins B2 and G2. Next, the versicolorin reductase aflM and the cytochrome P450 monooxygenase aflN are involved in conversion of VERA to demethylsterigmatocystin (DMST). AflX and aflY seem also involved in this step, through probable aflX-mediated epoxide ring-opening step following versicolorin A oxidation and aflY-mediated Baeyer-Villiger oxidation required for the formation of the xanthone ring. The methyltransferase aflO then leads to the modification of DMST to sterigmatocystin (ST), and of DMDHST to dihydrosterigmatocystin (DHST). Both ST and DHST are then substrates of the O-methyltransferase aflP to yield O-methylsterigmatocystin (OMST) and dihydro-O-methylsterigmatocystin (DHOMST), respectively. Finally OMST is converted to aflatoxins B1 and G1, and DHOMST to aflatoxins B2 and G2, via the action of several enzymes including O-methylsterigmatocystin oxidoreductase aflQ, the cytochrome P450 monooxygenase aflU, but also the NADH-dependent flavin oxidoreductase nadA which is specifically required for the synthesis of AFG1 (PubMed:15006741).
  Evidence for the pathway: curator inference (PMID:15006741, PMID:15094053)
Member: FAD-binding monooxygenase aflW, gene aflW, UniProt Q6UEF3, EC 1.14.13.-
  Cofactors: FAD
  Function: FAD-binding monooxygenase; part of the gene cluster that mediates the biosynthesis of aflatoxins, a group of polyketide-derived furanocoumarins, and part of the most toxic and carcinogenic compounds among the known mycotoxins (PubMed:15006741, PubMed:15094053). The four major aflatoxins produced by A.parasiticus are aflatoxin B1 (AFB1), aflatoxin B2 (AFB2), aflatoxin G1 (AFG1) and aflatoxin G2 (AFG2) (PubMed:15006741). The role of the FAD-binding monooxygenase aflW in aflatoxin biosynthesis has still to be characterized (PubMed:15006741). The biosynthesis of aflatoxins begins with the norsolorinic acid synthase aflC that combines a hexanoyl starter unit produced by the fatty acid synthase aflA/aflB and 7 malonyl-CoA extender units to synthesize the precursor NOR. The second step is the conversion of NOR to averantin and requires the norsolorinic acid ketoreductase aflD, which catalyzes the dehydration of norsolorinic acid to form (1'S)-averantin. The norsolorinic acid reductases aflE and aflF may also play a role in the conversion of NOR to AVN. The cytochrome P450 monooxygenase aflG then catalyzes the hydroxylation of AVN to 5'hydroxyaverantin (HAVN). The next step is performed by the 5'-hydroxyaverantin dehydrogenase aflH that transforms HAVN to 5'-oxoaverantin (OAVN) which is further converted to averufin (AVF) by aflK that plays a dual role in the pathway, as a 5'-oxoaverantin cyclase that mediates conversion of 5'-oxoaverantin, as well as a versicolorin B synthase in a later step in the pathway. The averufin oxidase aflI catalyzes the conversion of AVF to versiconal hemiacetal acetate (VHA). VHA is then the substrate for the versiconal hemiacetal acetate esterase aflJ to yield versiconal (VAL). Versicolorin B synthase aflK then converts VAL to versicolorin B (VERB) by closing the bisfuran ring of aflatoxin which is required for DNA-binding, thus giving to aflatoxin its activity as a mutagen. Then, the activity of the versicolorin B desaturase aflL leads to versicolorin A (VERA). A branch point starts from VERB since it can also be converted to dihydrodemethylsterigmatocystin (DMDHST), probably also by aflL, VERA being a precursor for aflatoxins B1 and G1, and DMDHST for aflatoxins B2 and G2. Next, the versicolorin reductase aflM and the cytochrome P450 monooxygenase aflN are involved in conversion of VERA to demethylsterigmatocystin (DMST). AflX and aflY seem also involved in this step, through probable aflX-mediated epoxide ring-opening step following versicolorin A oxidation and aflY-mediated Baeyer-Villiger oxidation required for the formation of the xanthone ring. The methyltransferase aflO then leads to the modification of DMST to sterigmatocystin (ST), and of DMDHST to dihydrosterigmatocystin (DHST). Both ST and DHST are then substrates of the O-methyltransferase aflP to yield O-methylsterigmatocystin (OMST) and dihydro-O-methylsterigmatocystin (DHOMST), respectively. Finally OMST is converted to aflatoxins B1 and G1, and DHOMST to aflatoxins B2 and G2, via the action of several enzymes including O-methylsterigmatocystin oxidoreductase aflQ, the cytochrome P450 monooxygenase aflU, but also the NADH-dependent flavin oxidoreductase nadA which is specifically required for the synthesis of AFG1 (PubMed:15006741).
  Evidence for the pathway: curator inference (PMID:15006741, PMID:15094053)
Member: Oxidoreductase aflX, gene aflX, UniProt Q6UEF2, EC 1.-.-.-
  Function: Oxidoreductase; part of the gene cluster that mediates the biosynthesis of aflatoxins, a group of polyketide-derived furanocoumarins, and part of the most toxic and carcinogenic compounds among the known mycotoxins (PubMed:15006741, PubMed:15094053, PubMed:16461654). The four major aflatoxins produced by A.parasiticus are aflatoxin B1 (AFB1), aflatoxin B2 (AFB2), aflatoxin G1 (AFG1) and aflatoxin G2 (AFG2) (PubMed:15006741). Within the aflatoxin pathway, the oxidoreductase aflX seems to be involved in the conversion of versicolorin A (VERA) to demethylsterigmatocystin (DMST), through probable epoxide ring-opening step following versicolorin A oxidation required for the formation of the xanthone ring (PubMed:16461654). The biosynthesis of aflatoxins begins with the norsolorinic acid synthase aflC that combines a hexanoyl starter unit produced by the fatty acid synthase aflA/aflB and 7 malonyl-CoA extender units to synthesize the precursor NOR. The second step is the conversion of NOR to averantin and requires the norsolorinic acid ketoreductase aflD, which catalyzes the dehydration of norsolorinic acid to form (1'S)-averantin. The norsolorinic acid reductases aflE and aflF may also play a role in the conversion of NOR to AVN. The cytochrome P450 monooxygenase aflG then catalyzes the hydroxylation of AVN to 5'hydroxyaverantin (HAVN). The next step is performed by the 5'-hydroxyaverantin dehydrogenase aflH that transforms HAVN to 5'-oxoaverantin (OAVN) which is further converted to averufin (AVF) by aflK that plays a dual role in the pathway, as a 5'-oxoaverantin cyclase that mediates conversion of 5'-oxoaverantin, as well as a versicolorin B synthase in a later step in the pathway. The averufin oxidase aflI catalyzes the conversion of AVF to versiconal hemiacetal acetate (VHA). VHA is then the substrate for the versiconal hemiacetal acetate esterase aflJ to yield versiconal (VAL). Versicolorin B synthase aflK then converts VAL to versicolorin B (VERB) by closing the bisfuran ring of aflatoxin which is required for DNA-binding, thus giving to aflatoxin its activity as a mutagen. Then, the activity of the versicolorin B desaturase aflL leads to versicolorin A (VERA). A branch point starts from VERB since it can also be converted to dihydrodemethylsterigmatocystin (DMDHST), probably also by aflL, VERA being a precursor for aflatoxins B1 and G1, and DMDHST for aflatoxins B2 and G2. Next, the versicolorin reductase aflM and the cytochrome P450 monooxygenase aflN are involved in conversion of VERA to demethylsterigmatocystin (DMST). AflX and aflY seem also involved in this step, through probable aflX-mediated epoxide ring-opening step following versicolorin A oxidation and aflY-mediated Baeyer-Villiger oxidation required for the formation of the xanthone ring. The methyltransferase aflO then leads to the modification of DMST to sterigmatocystin (ST), and of DMDHST to dihydrosterigmatocystin (DHST). Both ST and DHST are then substrates of the O-methyltransferase aflP to yield O-methylsterigmatocystin (OMST) and dihydro-O-methylsterigmatocystin (DHOMST), respectively. Finally OMST is converted to aflatoxins B1 and G1, and DHOMST to aflatoxins B2 and G2, via the action of several enzymes including O-methylsterigmatocystin oxidoreductase aflQ, the cytochrome P450 monooxygenase aflU, but also the NADH-dependent flavin oxidoreductase nadA which is specifically required for the synthesis of AFG1 (PubMed:15006741).
  Evidence for the pathway: experimental (PMID:15094053, PMID:15006741)
Member: Oxidoreductase AflY, gene aflY, UniProt Q6UEF1, EC 1.-.-.-
  Function: Oxidoreductase; part of the gene cluster that mediates the biosynthesis of aflatoxins, a group of polyketide-derived furanocoumarins, and part of the most toxic and carcinogenic compounds among the known mycotoxins (PubMed:15006741, PubMed:15094053, PubMed:16332900). The four major aflatoxins produced by A.parasiticus are aflatoxin B1 (AFB1), aflatoxin B2 (AFB2), aflatoxin G1 (AFG1) and aflatoxin G2 (AFG2) (PubMed:15006741). Within the aflatoxin pathway, the oxidoreductase aflY seems to be involved in the conversion of versicolorin A (VERA) to demethylsterigmatocystin (DMST), through probable Baeyer-Villiger oxidation required for the formation of the xanthone ring (PubMed:16332900). The biosynthesis of aflatoxins begins with the norsolorinic acid synthase aflC that combines a hexanoyl starter unit produced by the fatty acid synthase aflA/aflB and 7 malonyl-CoA extender units to synthesize the precursor NOR. The second step is the conversion of NOR to averantin and requires the norsolorinic acid ketoreductase aflD, which catalyzes the dehydration of norsolorinic acid to form (1'S)-averantin. The norsolorinic acid reductases aflE and aflF may also play a role in the conversion of NOR to AVN. The cytochrome P450 monooxygenase aflG then catalyzes the hydroxylation of AVN to 5'hydroxyaverantin (HAVN). The next step is performed by the 5'-hydroxyaverantin dehydrogenase aflH that transforms HAVN to 5'-oxoaverantin (OAVN) which is further converted to averufin (AVF) by aflK that plays a dual role in the pathway, as a 5'-oxoaverantin cyclase that mediates conversion of 5'-oxoaverantin, as well as a versicolorin B synthase in a later step in the pathway. The averufin oxidase aflI catalyzes the conversion of AVF to versiconal hemiacetal acetate (VHA). VHA is then the substrate for the versiconal hemiacetal acetate esterase aflJ to yield versiconal (VAL). Versicolorin B synthase aflK then converts VAL to versicolorin B (VERB) by closing the bisfuran ring of aflatoxin which is required for DNA-binding, thus giving to aflatoxin its activity as a mutagen. Then, the activity of the versicolorin B desaturase aflL leads to versicolorin A (VERA). A branch point starts from VERB since it can also be converted to dihydrodemethylsterigmatocystin (DMDHST), probably also by aflL, VERA being a precursor for aflatoxins B1 and G1, and DMDHST for aflatoxins B2 and G2. Next, the versicolorin reductase aflM and the cytochrome P450 monooxygenase aflN are involved in conversion of VERA to demethylsterigmatocystin (DMST). AflX and aflY seem also involved in this step, through probable aflX-mediated epoxide ring-opening step following versicolorin A oxidation and aflY-mediated Baeyer-Villiger oxidation required for the formation of the xanthone ring. The methyltransferase aflO then leads to the modification of DMST to sterigmatocystin (ST), and of DMDHST to dihydrosterigmatocystin (DHST). Both ST and DHST are then substrates of the O-methyltransferase aflP to yield O-methylsterigmatocystin (OMST) and dihydro-O-methylsterigmatocystin (DHOMST), respectively. Finally OMST is converted to aflatoxins B1 and G1, and DHOMST to aflatoxins B2 and G2, via the action of several enzymes including O-methylsterigmatocystin oxidoreductase aflQ, the cytochrome P450 monooxygenase aflU, but also the NADH-dependent flavin oxidoreductase nadA which is specifically required for the synthesis of AFG1 (PubMed:15006741).
  Evidence for the pathway: experimental (PMID:15094053, PMID:15006741)

Pathway: aflatoxin biosynthesis (mycotoxin biosynthesis) in Aspergillus parasiticus (strain ATCC 56775 / NRRL 5862 / SRRC 143 / SU-1). (part 2 of 2)
